MNXR152591: 23cGMP transport via diffusion (extracellular to periplasm)

Reaction: 2',3'-cyclophospho-GMP [side 1] = 2',3'-cyclophospho-GMP [side 2]
Mass and charge balanced. Transport between compartments.

The same reaction in each source database:
- BiGG 23CGMPtex (23cGMP transport via diffusion (extracellular to periplasm)): 2',3'-Cyclic GMP [periplasm] = 2',3'-Cyclic GMP [extracellular]
- BiGG EX_23cgmp_e (2',3'-Cyclic GMP exchange): 2',3'-Cyclic GMP [model boundary] = 2',3'-Cyclic GMP [extracellular]
- ModelSEED rxn07927 (23cGMP transport via diffusion (extracellular to periplasm); 23CGMPtex; 23cGMP transport via diffusion): 2',3'-Cyclic GMP [inside] = 2',3'-Cyclic GMP [outside]
